Organism: Rattus norvegicus
Source: CORUM
Cell line: hippocampal neurons
Purification: fluorescence technologies
Reference: PMID 24418105

Subunits (3):
- Cacng8 (calcium voltage-gated channel auxiliary subunit gamma 8): Voltage-dependent calcium channel gamma-8 subunit
- Dlg4 (discs large MAGUK scaffold protein 4): Disks large homolog 4
- Ppp3ca (protein phosphatase 3 catalytic subunit alpha): Serine/threonine-protein phosphatase 2B catalytic subunit alpha isoform

Complex: Dlg4-Cacng8-Calna complex
Transmembrane alpha-amino-3-hydroxy-5-methyl-4-isoxazole propionate (AMPA) receptor regulatory proteins (TARPs) are auxiliary subunits that regulate AMPA receptor trafficking to the plasma membrane and localization to postsynaptic sites. The classical TARP family consists of four members: stargazin/gamma-2, gamma-3, gamma-4 and gamma-8. The TARP gamma-8 isoform, which is highly expressed in the hippocampus, has a unique, long C-terminal domain with five distinct regions: two glycine-rich regions, a serine/arginine-rich region, a proline/alanine (P/A) rich region, and a PSD-95/Dlg/ZO-1 (PDZ) binding motif.
Functions: calcium channel activity; transmembrane transport
